Curated chemical-gene interactions, Comparative Toxicogenomics Database (part 2 of 72)
Organism: Homo sapiens

- CXCL1 (PMID 31822346)
- IFNG (PMID 29202419)
- IL17A (PMID 35670047)
- IL1A (PMID 21818627)
- IL25 (PMID 39189708)
- MMP1 (PMID 19337515)
- MMP9 (PMID 35247514)
- MUC5AC (PMID 29787794)
- TIMP1 (PMID 31743964)
- TNF (PMID 15613243)
- TSLP (PMID 18049884)

The compound results in increased phosphorylation of protein:
- EIF2AK3, HSPB1, RPS6 (PMID 19675143)
- FOS, JUN (PMID 29787794)
- MAP3K11, RPS6KB1 (PMID 39547318)
- MAPK1, MAPK3 (PMID 10645887)
- MAPK8, MAPK9 (PMID 23900936)
- PDPK1, PTEN (PMID 21818627)
- AKT1 (PMID 16298680)
- EGFR (PMID 17028263)
- EIF2S1 (PMID 38848825)
- ERN1 (PMID 34813867)
- H2AX (PMID 23159502)
- MAPK14 (PMID 38456238)
- MLKL (PMID 35247514)
- NFKBIA (PMID 17265450)
- PPP1R12A (PMID 28279687)
- REL (PMID 33090513)
- RELA (PMID 21162728)
- STAT3 (PMID 29329563)
- TP53 (PMID 20850422)

The compound analog results in increased expression of protein:
- CCL1, CXCL8, EGF, IGFBP4, IL15, IL2, TGFB1, VEGFA (PMID 28101945)
- ACTB, ALDH2, ANXA4, CTSD, TCP1, UCHL1 (PMID 23943255)
- CYP1A1, CYP1B1 (PMID 12396873)
- CRP (PMID 16263508)
- HMOX1 (PMID 16890772)
- NFE2L2 (PMID 15322212)
- NQO1 (PMID 16920990)

The compound results in increased activity of protein:
- MAPK1, MAPK3 (PMID 25336953)
- MMP2, MMP9 (PMID 26179980)
- NFKB1, RELA (PMID 12576300)
- AHR (PMID 29724254)
- CASP3 (PMID 17680010)
- CASP9 (PMID 16946128)
- CAT (PMID 27246665)
- CDKN1A (PMID 20850422)
- CYP1A1 (PMID 19460412)
- GAL (PMID 24291038)
- NFE2L2 (PMID 23291319)
- NOD1 (PMID 29679058)
- TERT (PMID 29860068)
- TRPA1 (PMID 23541125)

The compound affects the expression of protein:
- ASNS, DCXR, FTH1, FTL (PMID 37278136)
- CSF3, CXCL10, IFNG, IL6 (PMID 28189646)
- HMOX1, KEAP1, NQO1 (PMID 29781141)
- PLAT, TNF, VWF (PMID 23231781)
- CD40LG (PMID 27397927)
- ICAM1 (PMID 21439359)
- VCAM1 (PMID 21600003)

The compound results in increased expression of:
- CD40, CD80, CD86, FCER2 (PMID 21169129)
- MIR494, MIR513B, MIR513C (PMID 20049127)
- CXCL8, IL6 (PMID 24709138)
- HMOX1, SFTPD (PMID 21233593)
- MIR21, MIR222 (PMID 20061215)
- ARTN (PMID 27869817)
- CYP1A1 (PMID 11694458)

The compound analog affects the expression of mRNA:
- MIR1181, MIR1229, MIR1234, MIR136, MIR191, MIR1915, MIR2116, MIR3679, MIR425, MIR4313, MIR877, MIRLET7B (PMID 26791009)

The compound affects the localization of protein:
- BAX, TP53 (PMID 16946128)
- AHR (PMID 21652769)
- CDH1 (PMID 29987410)
- CDH5 (PMID 20887764)
- HSF1 (PMID 17922515)
- NFE2L2 (PMID 12730081)
- NFKB1 (PMID 29979839)
- OCLN (PMID 21122029)
- RELA (PMID 16076765)
- TJP1 (PMID 21658250)

The compound results in increased methylation of promoter:
- BDNF, GABRB3, NLGN3, NRXN1, SHANK3, SLC6A4 (PMID 27624276)
- CRY1, NPAS2, PER2, PER3 (PMID 29524919)
- TP53 (PMID 26942697)

The compound results in decreased methylation of gene:
- ACE, CD40LG, EDN1, F3, SERPINE1 (PMID 27397927)
- CTSC, LPGAT1, SYCE3 (PMID 30986742)
- CD14 (PMID 27838013)
- USP4 (PMID 31148503)

The compound results in increased expression of protein modified form:
- ATM, TP53 (PMID 29202419)
- CASP3, STAT1 (PMID 29374380)
- CDK1, RB1 (PMID 20850422)
- SELP, TNFRSF1B (PMID 18629312)
- H2AX (PMID 25533354)
- RELA (PMID 28867211)

The compound analog results in decreased expression of protein:
- EEF1D, ERO1A, IMMT, KRT1, KRT9, PHB1, UQCRC1, VIM (PMID 23943255)
- IL6, TNFRSF11B (PMID 28101945)

The compound affects the expression of:
- MIR101-1, MIR140, MIR145, MIR197, MIR26A1, MIR30B, MIR331, MIR345, MIR425 (PMID 26775008)
- PLA2G7 (PMID 21356620)

The compound results in decreased activity of protein:
- ABCC2, SLCO1B1, SLCO1B3, SLCO2B1 (PMID 25803276)
- CAT, GSR (PMID 20096756)
- NFE2L2 (PMID 29103985)
- SOD1 (PMID 36007723)
- SOD2 (PMID 27125970)

The compound results in increased cleavage of protein:
- CASP1, IL1B, NOTCH1 (PMID 33159583)
- ATF6, CASP9 (PMID 19675143)
- CASP3 (PMID 33090513)
- GSDMD (PMID 38705442)
- PARP1 (PMID 35303175)

The compound analog results in increased secretion of protein:
- IL1B, IL6, IL7 (PMID 20026096)
- CCL5, CXCL8 (PMID 10359894)
- CSF2 (PMID 10645887)
- TNF (PMID 10919993)

The compound analog results in increased phosphorylation of protein:
- ATF2, JUN, MAP2K4 (PMID 24910982)
- EGFR, MAPK1, MAPK3 (PMID 28101945)

The compound results in decreased methylation of promoter:
- AUTS2, MECP2 (PMID 27624276)
- ICAM1, IFNG (PMID 25769179)
- CDKN1A (PMID 35303175)
- NOS2 (PMID 19270791)

The compound results in decreased expression of:
- MIR135B, MIR26B, MIR27A, MIR31, MIR374A, MIR96 (PMID 20049127)

The compound results in decreased transport of mRNA:
- MIR141, MIR146B, MIR188, MIR33A, MIR4449, MIR887 (PMID 31520698)

The compound results in increased transport of mRNA:
- MIR200A, MIR3195, MIR3960, MIR4497, MIR455, MIR556 (PMID 31520698)

The compound results in decreased phosphorylation of protein:
- MAPK1, MAPK3 (PMID 29975000)
- AKT1 (PMID 30986742)
- CREB1 (PMID 32985769)
- NOS3 (PMID 34708887)

The compound affects the methylation of promoter:
- GABRB3, GRIN1, MECP2, NLGN3, NRXN1 (PMID 28153600)

The compound results in increased methylation of 5' UTR:
- FAM110B, MBD5, TCEANC2, TRIM45 (PMID 30081103)

The compound analog results in decreased secretion of protein:
- CSF3, CXCL8 (PMID 20026096)
- CCL2 (PMID 10359894)

The compound results in increased methylation of 3' UTR:
- ASXL2, RAP1GAP2 (PMID 30081103)

The compound results in increased methylation of exon:
- CCDC142, LCN15 (PMID 30081103)

The compound affects the localization of protein modified form:
- MAPK1, MAPK3 (PMID 19337515)

The compound affects the methylation of gene:
- NOS2 (PMID 22591701)
- NOTCH4 (PMID 31148503)

The compound analog results in increased activity of protein:
- AHR (PMID 18180859)

The compound analog results in decreased activity of protein:
- CAT (PMID 22331617)

The compound results in increased acetylation of promoter:
- CDKN1A (PMID 35303175)

The compound results in decreased secretion of protein:
- CXCL8 (PMID 20803486)

The compound results in increased degradation of protein:
- HDAC1 (PMID 17395887)

The compound results in increased expression of mRNA alternative form:
- IL33 (PMID 31093659)

The compound results in increased expression of protein alternative form:
- IL33 (PMID 31093659)

The compound affects the secretion of protein:
- IL6 (PMID 17630318)

The compound results in decreased expression of mRNA alternative form:
- IL7R (PMID 35303175)

The compound results in increased lipidation of protein:
- MAP1LC3B (PMID 36700298)

The compound analog results in increased expression of:
- MYC (PMID 9801190)

The compound analog affects the localization of protein:
- NFE2L2 (PMID 12730081)

The compound analog results in increased acetylation of protein:
- RELA (PMID 28101945)

The compound results in increased acetylation of protein:
- RELA (PMID 29975000)

The compound analog affects the expression of protein:
- VIM (PMID 23943255)

Interactions in context:
- [Air Pollutants results in increased abundance of the compound] which results in increased expression of A2M mRNA (PMID 37586242)
- [Air Pollutants results in increased abundance of the compound analog] which results in decreased expression of A4GALT mRNA (PMID 38156290)
- [Air Pollutants results in increased abundance of the compound] which results in decreased expression of A4GALT mRNA (PMID 38156290)
- [Air Pollutants results in increased abundance of the compound] which results in increased expression of A4GALT mRNA (PMID 37586242)
- [Air Pollutants results in increased abundance of the compound] which results in decreased expression of AACS mRNA (PMID 37586242)
- [Air Pollutants results in increased abundance of the compound analog] which results in increased expression of AADAT mRNA (PMID 38156290)
- [Air Pollutants results in increased abundance of the compound] which results in decreased expression of AADAT mRNA (PMID 37586242)
- [Air Pollutants results in increased abundance of the compound] which results in increased expression of AADAT mRNA (PMID 38156290)
- [Vehicle Emissions results in increased abundance of the compound] which results in decreased expression of AAGAB mRNA (PMID 36877189)
- [Air Pollutants results in increased abundance of the compound] which results in increased expression of AAK1 mRNA (PMID 38156290)
- [Air Pollutants results in increased abundance of the compound analog] which results in decreased expression of AAMDC mRNA (PMID 38156290)
- [Air Pollutants results in increased abundance of the compound] which results in decreased expression of AAMDC mRNA (PMID 38156290)
- [Gasoline results in increased abundance of [the compound co-treated with Polycyclic Aromatic Hydrocarbons]] which results in decreased expression of AAMDC mRNA (PMID 29432896)
- [Air Pollutants results in increased abundance of the compound] which results in decreased expression of AASDH mRNA (PMID 37586242)
- [Air Pollutants results in increased abundance of the compound] which results in decreased expression of AASDHPPT mRNA (PMID 37586242)
- [Air Pollutants results in increased abundance of the compound] which results in increased expression of AATF mRNA (PMID 38156290)
- [Vehicle Emissions results in increased abundance of the compound] which results in decreased expression of AATF mRNA (PMID 36877189)
- [Air Pollutants results in increased abundance of the compound] which affects the expression of ABAT mRNA (PMID 35091019)
- [Vehicle Emissions results in increased abundance of the compound] which affects the expression of ABAT mRNA (PMID 36877189)
- [Air Pollutants results in increased abundance of the compound analog] which results in increased expression of ABCA1 mRNA (PMID 38156290)
- [[Gasoline co-treated with 1-Butanol] results in increased abundance of [the compound co-treated with Polycyclic Aromatic Hydrocarbons]] which results in increased expression of ABCA1 mRNA (PMID 29432896)
- [Air Pollutants results in increased abundance of the compound] which results in increased expression of ABCA3 mRNA (PMID 37586242)
- [Air Pollutants results in increased abundance of the compound analog] which results in decreased expression of ABCA7 mRNA (PMID 38156290)
- [Air Pollutants results in increased abundance of the compound] which results in decreased expression of ABCA7 mRNA (PMID 38156290)
- [Air Pollutants results in increased abundance of the compound] which results in increased expression of ABCA7 mRNA (PMID 37586242)
- [Air Pollutants results in increased abundance of the compound] which results in decreased expression of ABCA8 mRNA (PMID 38156290)
- [dihydroxy-vitamin D3 results in decreased susceptibility to the compound] which results in decreased expression of ABCB1 mRNA (PMID 28463086)
- [Air Pollutants results in increased abundance of the compound] which results in decreased expression of ABCB10 mRNA (PMID 37586242)
- [Vehicle Emissions results in increased abundance of the compound] which results in increased expression of ABCB6 mRNA (PMID 36877189)
- [Air Pollutants results in increased abundance of the compound] which results in decreased expression of ABCB8 mRNA (PMID 38156290)
- [Air Pollutants results in increased abundance of the compound] which results in decreased expression of ABCB9 mRNA (PMID 38156290)
- [Vehicle Emissions results in increased abundance of the compound] which results in decreased expression of ABCB9 mRNA (PMID 36877189)
- [[Gasoline co-treated with 1-Butanol] results in increased abundance of [the compound co-treated with Polycyclic Aromatic Hydrocarbons]] which results in increased expression of ABCC1 mRNA (PMID 29432896)
- ABCC2 gene SNP affects the susceptibility to [Air Pollutants results in increased abundance of the compound] (PMID 29681089)
- [Air Pollutants results in increased abundance of the compound] which results in increased expression of ABCC2 mRNA (PMID 37586242)
- [Air Pollutants results in increased abundance of the compound analog] which results in increased expression of ABCC3 mRNA (PMID 38156290)
- [Air Pollutants results in increased abundance of the compound] which results in increased expression of ABCC3 mRNA (PMID 38156290)
- [[Gasoline co-treated with 1-Butanol] results in increased abundance of [the compound co-treated with Polycyclic Aromatic Hydrocarbons]] which results in increased expression of ABCC3 mRNA (PMID 29432896)
- [Vehicle Emissions results in increased abundance of the compound] which results in increased expression of ABCC3 mRNA (PMID 38156290)
- [Vehicle Emissions results in increased abundance of the compound] which results in decreased expression of ABCC5 mRNA (PMID 36877189)
- [Air Pollutants results in increased abundance of the compound] which results in decreased expression of ABCD1 mRNA (PMID 38156290)
- [Air Pollutants results in increased abundance of the compound analog] which results in decreased expression of ABCD2 mRNA (PMID 38156290)
- [Air Pollutants results in increased abundance of the compound] which results in decreased expression of ABCD2 mRNA (PMID 38156290)
- [Air Pollutants results in increased abundance of the compound] which results in decreased expression of ABCD3 mRNA (PMID 37586242)
- [Air Pollutants results in increased abundance of the compound] which results in decreased expression of ABCE1 mRNA (PMID 37586242)
- [Air Pollutants results in increased abundance of the compound analog] which results in increased expression of ABCG1 mRNA (PMID 38156290)
- [Vehicle Emissions results in increased abundance of the compound] which results in increased expression of ABHD12 mRNA (PMID 36877189)
- [Air Pollutants results in increased abundance of the compound] which results in decreased expression of ABHD14A mRNA (PMID 38156290)
- [Vehicle Emissions results in increased abundance of the compound] which results in decreased expression of ABHD17A mRNA (PMID 36877189)
- [Air Pollutants results in increased abundance of the compound] which affects the expression of ABHD3 mRNA (PMID 35248564)
- [Air Pollutants results in increased abundance of the compound] which results in decreased expression of ABHD3 mRNA (PMID 37586242)
- [Air Pollutants results in increased abundance of the compound] which results in increased expression of ABHD8 mRNA (PMID 37586242)
- [Air Pollutants results in increased abundance of the compound analog] which results in decreased expression of ABI3BP mRNA (PMID 38156290)
- [Air Pollutants results in increased abundance of the compound] which results in decreased expression of ABITRAM mRNA (PMID 37586242)
- [Air Pollutants results in increased abundance of the compound] which results in increased expression of ABL2 mRNA (PMID 38156290)
- [Vehicle Emissions results in increased abundance of the compound] which affects the expression of ABL2 mRNA (PMID 36877189)
- [[Gasoline co-treated with 1-Butanol] results in increased abundance of [the compound co-treated with Polycyclic Aromatic Hydrocarbons]] which results in increased expression of ABLIM1 mRNA (PMID 29432896)
- [[Gasoline co-treated with Ethanol] results in increased abundance of [the compound co-treated with Polycyclic Aromatic Hydrocarbons]] which results in increased expression of ABLIM1 mRNA (PMID 29432896)
- [Air Pollutants results in increased abundance of the compound] which results in decreased expression of ABLIM2 mRNA (PMID 38156290)
- [Vehicle Emissions results in increased abundance of the compound] which results in increased expression of ABLIM3 mRNA (PMID 36877189)
- [Air Pollutants results in increased abundance of the compound] which results in increased expression of ABO mRNA (PMID 37586242)
- [Air Pollutants results in increased abundance of the compound] which results in increased expression of ABR mRNA (PMID 37586242)
- [Air Pollutants results in increased abundance of the compound] which results in decreased expression of ABRACL mRNA (PMID 37586242)
- [Air Pollutants results in increased abundance of the compound] which results in decreased expression of ABRAXAS1 mRNA (PMID 37586242)
- [Vehicle Emissions results in increased abundance of the compound] which results in decreased expression of ACACA mRNA (PMID 36877189)
- [Air Pollutants results in increased abundance of the compound] which results in decreased expression of ACACB mRNA (PMID 38156290)
- [[Gasoline co-treated with Ethanol] results in increased abundance of [the compound co-treated with Polycyclic Aromatic Hydrocarbons]] which results in decreased expression of ACAD11 mRNA (PMID 29432896)
- [Air Pollutants results in increased abundance of the compound] which results in decreased expression of ACAD8 mRNA (PMID 37586242)
- [Vehicle Emissions results in increased abundance of the compound] inhibits the reaction [Oleic Acid results in increased expression of ACAD9 mRNA] (PMID 31340670)
- [Air Pollutants results in increased abundance of the compound] which results in decreased expression of ACADM mRNA (PMID 37586242)
- [Air Pollutants results in increased abundance of the compound] which results in decreased expression of ACADSB mRNA (PMID 37586242)
- [[Gasoline co-treated with 1-Butanol] results in increased abundance of [the compound co-treated with Polycyclic Aromatic Hydrocarbons]] which results in increased expression of ACADVL mRNA (PMID 29432896)
- [[Gasoline co-treated with Ethanol] results in increased abundance of [the compound co-treated with Polycyclic Aromatic Hydrocarbons]] which results in increased expression of ACADVL mRNA (PMID 29432896)
- [Gasoline results in increased abundance of [the compound co-treated with Polycyclic Aromatic Hydrocarbons]] which results in increased expression of ACADVL mRNA (PMID 29432896)
- [Air Pollutants results in increased abundance of the compound] which results in increased expression of ACAP1 mRNA (PMID 37586242)
- [Air Pollutants results in increased abundance of the compound analog] which results in decreased expression of ACAP3 mRNA (PMID 38156290)
- [Air Pollutants results in increased abundance of the compound] which results in decreased expression of ACAP3 mRNA (PMID 38156290)
- [[Gasoline co-treated with isobutyl alcohol] results in increased abundance of [the compound co-treated with Polycyclic Aromatic Hydrocarbons]] which results in decreased expression of ACAT1 mRNA (PMID 29432896)
- 2-methyl-2H-pyrazole-3-carboxylic acid (2-methyl-4-o-tolylazophenyl)amide inhibits the reaction [the compound results in increased expression of ACAT2 mRNA] (PMID 28655636)
- [Air Pollutants results in increased abundance of the compound] which results in decreased expression of ACAT2 mRNA (PMID 37586242)
- [Air Pollutants results in increased abundance of the compound] which results in decreased expression of ACBD3 mRNA (PMID 37586242)
- [Air Pollutants results in increased abundance of the compound] which results in increased expression of ACBD3 mRNA (PMID 34015297)
- [Air Pollutants results in increased abundance of the compound] which affects the methylation of ACBD4 gene (PMID 35835166)
- [Air Pollutants results in increased abundance of the compound] which results in decreased expression of ACBD5 mRNA (PMID 37586242)
- [Vehicle Emissions results in increased abundance of the compound] which results in decreased expression of ACBD5 mRNA (PMID 36877189)
- [Air Pollutants results in increased abundance of the compound] which results in decreased expression of ACBD7 mRNA (PMID 38156290)
- [[Gasoline co-treated with 1-Butanol] results in increased abundance of [the compound co-treated with Polycyclic Aromatic Hydrocarbons]] which results in increased expression of ACD mRNA (PMID 29432896)
- [Air Pollutants results in increased abundance of the compound] which results in increased expression of ACE mRNA (PMID 37586242)
- [Vehicle Emissions results in increased abundance of the compound] which results in increased expression of ACIN1 mRNA (PMID 36877189)
- [Air Pollutants results in increased abundance of the compound analog] which results in decreased expression of ACKR1 mRNA (PMID 38156290)
- [Air Pollutants results in increased abundance of the compound] which results in decreased expression of ACKR1 mRNA (PMID 38156290)
- [Vehicle Emissions results in increased abundance of the compound] which results in decreased expression of ACKR1 mRNA (PMID 38156290)
- [Air Pollutants results in increased abundance of the compound] which results in decreased expression of ACKR3 mRNA (PMID 36685853)
- [[Vehicle Emissions results in increased abundance of the compound] which co-treated with Oleic Acid] results in decreased expression of ACLY mRNA (PMID 31340670)
- [Vehicle Emissions results in increased abundance of the compound] which results in decreased expression of ACLY mRNA (PMID 31340670)
- [Air Pollutants results in increased abundance of the compound] which results in decreased expression of ACO1 mRNA (PMID 37586242)
- [Vehicle Emissions results in increased abundance of the compound] which results in increased expression of ACO2 mRNA (PMID 36877189)
- [Air Pollutants results in increased abundance of the compound] which results in increased expression of ACOT4 mRNA (PMID 38156290)
- [Air Pollutants results in increased abundance of the compound] which results in decreased expression of ACOT9 mRNA (PMID 37586242)
- [Vehicle Emissions results in increased abundance of the compound] which results in increased expression of ACOT9 mRNA (PMID 36877189)
- [[Vehicle Emissions results in increased abundance of the compound] which co-treated with Allergens] results in increased expression of ACP3 mRNA (PMID 38851342)
- [Air Pollutants results in increased abundance of the compound] which results in decreased expression of ACP5 mRNA (PMID 38156290)
- [Air Pollutants results in increased abundance of the compound] which results in decreased expression of ACSF2 mRNA (PMID 38156290)
- [[Gasoline co-treated with isobutyl alcohol] results in increased abundance of [the compound co-treated with Polycyclic Aromatic Hydrocarbons]] which results in increased expression of ACSF2 mRNA (PMID 29432896)
- [Vehicle Emissions results in increased abundance of the compound] which results in increased expression of ACSF3 mRNA (PMID 36877189)
- [[Gasoline co-treated with 1-Butanol] results in increased abundance of [the compound co-treated with Polycyclic Aromatic Hydrocarbons]] which results in decreased expression of ACSL1 mRNA (PMID 29432896)
- [Air Pollutants results in increased abundance of the compound] which results in decreased expression of ACSL3 mRNA (PMID 37586242)
- 4-phenylbutyric acid inhibits the reaction [the compound results in increased expression of ACSL4 protein] (PMID 36700298)
- Chloroquine inhibits the reaction [the compound results in increased expression of ACSL4 protein] (PMID 36700298)
- [Air Pollutants results in increased abundance of the compound analog] which results in decreased expression of ACSL5 mRNA (PMID 38156290)
- [Air Pollutants results in increased abundance of the compound] which results in decreased expression of ACSL5 mRNA (PMID 38156290)
- [Air Pollutants results in increased abundance of the compound] which results in decreased expression of ACSS2 mRNA (PMID 38156290)
- [[Gasoline co-treated with Ethanol] results in increased abundance of [the compound co-treated with Polycyclic Aromatic Hydrocarbons]] which results in decreased expression of ACSS2 mRNA (PMID 29432896)
- [[Gasoline co-treated with isobutyl alcohol] results in increased abundance of [the compound co-treated with Polycyclic Aromatic Hydrocarbons]] which results in decreased expression of ACSS2 mRNA (PMID 29432896)
- [Gasoline results in increased abundance of [the compound co-treated with Polycyclic Aromatic Hydrocarbons]] which results in decreased expression of ACSS2 mRNA (PMID 29432896)
- 2-methyl-2H-pyrazole-3-carboxylic acid (2-methyl-4-o-tolylazophenyl)amide inhibits the reaction [the compound results in decreased expression of ACTA1 mRNA] (PMID 28655636)
- [Air Pollutants results in increased abundance of the compound] which results in increased expression of ACTA2 mRNA (PMID 38156290)
- [Air Pollutants results in increased abundance of the compound] which results in decreased expression of ACTB mRNA (PMID 38156290)
- [[Gasoline co-treated with 1-Butanol] results in increased abundance of [the compound co-treated with Polycyclic Aromatic Hydrocarbons]] which results in increased expression of ACTB mRNA (PMID 29432896)
- [Gasoline results in increased abundance of [the compound co-treated with Polycyclic Aromatic Hydrocarbons]] which results in increased expression of ACTB mRNA (PMID 29432896)
- [Air Pollutants results in increased abundance of the compound] which results in decreased expression of ACTC1 mRNA (PMID 37586242)
- [Air Pollutants results in increased abundance of the compound] which results in decreased expression of ACTG1 mRNA (PMID 38156290)
- [Air Pollutants results in increased abundance of the compound] which results in decreased expression of ACTL6A mRNA (PMID 37586242)
- [Air Pollutants results in increased abundance of the compound] which results in decreased expression of ACTN4 mRNA (PMID 38156290)
- [[Gasoline co-treated with 1-Butanol] results in increased abundance of [the compound co-treated with Polycyclic Aromatic Hydrocarbons]] which results in increased expression of ACTN4 mRNA (PMID 29432896)
- [Air Pollutants results in increased abundance of the compound] which results in decreased expression of ACTR10 mRNA (PMID 37586242)
- [Air Pollutants results in increased abundance of the compound] which results in decreased expression of ACTR3 mRNA (PMID 37586242)
- [Air Pollutants results in increased abundance of the compound] which results in decreased expression of ACTRT2 mRNA (PMID 38200189)
- [Air Pollutants results in increased abundance of the compound] which results in decreased expression of ACTRT3 mRNA (PMID 37586242)
- [Air Pollutants results in increased abundance of the compound analog] which results in increased expression of ACVR1 mRNA (PMID 38156290)
- [Air Pollutants results in increased abundance of the compound] which results in decreased expression of ACVR1 mRNA (PMID 37586242)
- [Air Pollutants results in increased abundance of the compound] which results in increased expression of ACVR1 mRNA (PMID 38156290)
- [Vehicle Emissions results in increased abundance of the compound] which results in decreased expression of ACVR1 mRNA (PMID 36877189)
- [Air Pollutants results in increased abundance of the compound] which results in increased expression of ACVR2B-AS1 mRNA (PMID 37586242)
- [Air Pollutants results in increased abundance of the compound] which results in increased expression of ACY1 mRNA (PMID 37586242)
- [Air Pollutants results in increased abundance of the compound] which results in decreased expression of ADA mRNA (PMID 38156290)
- [Air Pollutants results in increased abundance of the compound] which results in decreased expression of ADAM10 mRNA (PMID 38156290)
- [Air Pollutants results in increased abundance of the compound] which results in decreased expression of ADAM12 mRNA (PMID 38156290)
- [[Gasoline co-treated with 1-Butanol] results in increased abundance of [the compound co-treated with Polycyclic Aromatic Hydrocarbons]] which results in increased expression of ADAM15 mRNA (PMID 29432896)
- [Gasoline results in increased abundance of [the compound co-treated with Polycyclic Aromatic Hydrocarbons]] which results in increased expression of ADAM15 mRNA (PMID 29432896)
- [Vehicle Emissions results in increased abundance of the compound] which results in decreased expression of ADAM15 mRNA (PMID 36877189)
- ADAM17 mutant form inhibits the reaction [the compound results in increased secretion of CSF2 protein] (PMID 22581348)
- [Air Pollutants results in increased abundance of the compound] which results in increased expression of ADAM28 mRNA (PMID 37586242)
- 2-methyl-2H-pyrazole-3-carboxylic acid (2-methyl-4-o-tolylazophenyl)amide inhibits the reaction [the compound results in increased expression of ADAM33 mRNA] (PMID 29753051)
- Acetylcysteine inhibits the reaction [the compound results in increased expression of ADAM33 mRNA] (PMID 29753051)
- [Air Pollutants results in increased abundance of the compound analog] which results in increased expression of ADAM8 mRNA (PMID 38156290)
- [Air Pollutants results in increased abundance of the compound] which results in increased expression of ADAM8 mRNA (PMID 37586242, 38156290)
- [Air Pollutants results in increased abundance of the compound] which results in increased expression of ADAMTS10 mRNA (PMID 37586242)
- [Air Pollutants results in increased abundance of the compound] which results in decreased expression of ADAMTS12 mRNA (PMID 38156290)
- [Air Pollutants results in increased abundance of the compound] which results in increased expression of ADAMTS13 mRNA (PMID 38156290)
- [Air Pollutants results in increased abundance of the compound analog] which affects the expression of ADAMTS15 mRNA (PMID 38156290)
- [Air Pollutants results in increased abundance of the compound] which results in decreased expression of ADAMTS15 mRNA (PMID 38156290)
- [Air Pollutants results in increased abundance of the compound] which results in decreased expression of ADAMTS2 mRNA (PMID 38156290)
- [Air Pollutants results in increased abundance of the compound] which results in decreased expression of ADAMTS3 mRNA (PMID 37586242)
- [Air Pollutants results in increased abundance of the compound] which results in decreased expression of ADAMTS5 mRNA (PMID 37586242)
- [Air Pollutants results in increased abundance of the compound] which results in decreased expression of ADAMTS6 mRNA (PMID 37586242)
- [Air Pollutants results in increased abundance of the compound analog] which results in decreased expression of ADAMTS7 mRNA (PMID 38156290)
- [Air Pollutants results in increased abundance of the compound] which results in decreased expression of ADAMTS7 mRNA (PMID 38156290)

Compound: Particulate Matter (MeSH D052638)
